Reaction: mithramycin SK [side 1] + H(+) [side 2] + ADP [side 2] + phosphate [side 2] = mithramycin SK [side 2] + ATP [side 2] + H2O [side 2]
Mass and charge balanced. Transport between compartments.
Compounds:
- mithramycin SK (MNXM106724; chebi:234130), C51H74O23, charge 0, SMILES CO[C@@H]([C@@H]1CC2=CC3=CC(O[C@H]4C[C@@H](O[C@H]5C[C@@H](O)[C@H](O)[C@@H](C)O5)[C@H](O)[C@@H](C)O4)=C(C)C(O)=C3C(O)=C2C(=O)[C@H]1O[C@H]1C[C@@H](O[C@H]2C[C@@H](O[C@H]3C[C@](C)(O)[C@H](O)[C@@H](C)O3)[C@@H](O)[C@@H](C)O2)[C@H](O)[C@@H](C)O1)[C@@H](O)C(C)=O
- H(+) (MNXM1; mnx:PROTON), H, charge 1, SMILES [H+]
- ADP (MNXM40333; chebi:456216), C10H12N5O10P2, charge -3, SMILES NC1=NC=NC2=C1N=CN2[C@@H]1O[C@H](COP(=O)([O-])OP(=O)([O-])[O-])[C@@H](O)[C@H]1O
- phosphate (MNXM9; chebi:43474), HO4P, charge -2, SMILES [H]OP(=O)([O-])[O-]
- ATP (MNXM3; chebi:30616), C10H12N5O13P3, charge -4, SMILES NC1=NC=NC2=C1N=CN2[C@@H]1O[C@H](COP(=O)([O-])OP(=O)([O-])OP(=O)([O-])[O-])[C@@H](O)[C@H]1O
- H2O (WATER; mnx:WATER), H2O, charge 0, SMILES [H]O[H]

The same reaction in each source database:
- ModelSEED: H2O [inside] + ATP [inside] + mithramycin SK [inside] = ADP [inside] + Phosphate [inside] + H+ [inside] + mithramycin SK [outside]

Names: xenobiotic-transporting ATPase; 3.6.3.44-RXN.ce.metaexp.CPD-14369_CPD-14369; ATP phosphohydrolase (steroid-exporting); ATP phosphohydrolase (xenobiotic-exporting); MDR protein; P-glycoprotein; PDR protein; multidrug-resistance protein; pleiotropic-drug-resistance protein; steroid-transporting ATPase
EC numbers: 3.6.3.44 (Transferred entry: 7.6.2.2)
Source identifiers: ModelSEED rxn18847
MetaNetX MNXR175149
